One subsystem of Thomas2014 - The effect of aspirin resistance on platelet metabolism (constraint-based modelling) (BioModels MODEL1401290000), a genome-scale metabolic model of an unnamed organism: 80 reactions and 9 genes.

1. Ethanolamine phosphotransferase (C16:0,C16:0)
   dag hs 16 0 16 0 + CDPethanolamine cytosol → CMP cytosol + pe hs 16 0 16 0 + H+ cytosol  (cytosol)
   Genes: 10390

2. PSSA2 hs 16 0 16 0
   pe hs 16 0 16 0 + L-Serine cytosol ⇌ ps hs 16 0 16 0 + Ethanolamine cytosol  (cytosol)
   Genes: 81490

3. PSSA2 hs 16 0 18 0
   pe hs 16 0 18 0 + L-Serine cytosol ⇌ ps hs 16 0 18 0 + Ethanolamine cytosol  (cytosol)
   Genes: 81490

4. PSSA2 hs 16 0 18 1
   pe hs 16 0 18 1 + L-Serine cytosol ⇌ Ethanolamine cytosol + ps hs 16 0 18 1  (cytosol)
   Genes: 81490

5. PSSA2 hs 16 0 18 2
   L-Serine cytosol + pe hs 16 0 18 2 ⇌ ps hs 16 0 18 2 + Ethanolamine cytosol  (cytosol)
   Genes: 81490

6. PSSA2 hs 16 0 20 4
   pe hs 16 0 20 4 + L-Serine cytosol ⇌ Ethanolamine cytosol + ps hs 16 0 20 4  (cytosol)
   Genes: 81490

7. PSSA2 hs 18 0 18 0
   pe hs 18 0 18 0 + L-Serine cytosol ⇌ Ethanolamine cytosol + ps hs 18 0 18 0  (cytosol)
   Genes: 81490

8. PSSA2 hs 18 0 18 1
   pe hs 18 0 18 1 + L-Serine cytosol ⇌ ps hs 18 0 18 1 + Ethanolamine cytosol  (cytosol)
   Genes: 81490

9. PSSA2 hs 18 0 18 2
   pe hs 18 0 18 2 + L-Serine cytosol ⇌ ps hs 18 0 18 2 + Ethanolamine cytosol  (cytosol)
   Genes: 81490

10. PSSA2 hs 18 0 20 4
   phosphatidylethanolamine (homo sapiens, C18:0, C20:4) cytosol + L-Serine cytosol ⇌ Ethanolamine cytosol + phosphatidylserine (homo sapiens, C18:0, C20:4) cytosol  (cytosol)
   Genes: 81490

11. PSSA2 hs 18 1 18 1
   pe hs 18 1 18 1 + L-Serine cytosol ⇌ ps hs 18 1 18 1 + Ethanolamine cytosol  (cytosol)
   Genes: 81490

12. PSSA2 hs 18 1 18 2
   pe hs 18 1 18 2 + L-Serine cytosol ⇌ ps hs 18 1 18 2 + Ethanolamine cytosol  (cytosol)
   Genes: 81490

13. PSSA2 hs 18 1 20 4
   pe hs 18 1 20 4 + L-Serine cytosol ⇌ Ethanolamine cytosol + ps hs 18 1 20 4  (cytosol)
   Genes: 81490

14. PSSA2 hs 18 2 18 2
   L-Serine cytosol + pe hs 18 2 18 2 ⇌ Ethanolamine cytosol + ps hs 18 2 18 2  (cytosol)
   Genes: 81490

15. PSSA2 hs 18 2 20 4
   L-Serine cytosol + pe hs 18 2 20 4 ⇌ ps hs 18 2 20 4 + Ethanolamine cytosol  (cytosol)
   Genes: 81490

16. PSSA2 hs 20 4 20 4
   L-Serine cytosol + pe hs 20 4 20 4 ⇌ ps hs 20 4 20 4 + Ethanolamine cytosol  (cytosol)
   Genes: 81490

17. PSSA1 hs 20 4 20 4
   ps hs 20 4 20 4 + Choline cytosol ⇌ L-Serine cytosol + pchol hs 20 4 20 4  (cytosol)
   Genes: 9791

18. PLA2 2 20 4 20 4
   pchol hs 20 4 20 4 + H2O cytosol → lpchol hs 20 4 + arachidonic acid cytosol + H+ cytosol  (cytosol)
   Genes: 5320 or 8398

19. LPASE 20 4
   H2O cytosol + lpchol hs 20 4 → sn-Glycero-3-phosphocholine cytosol + arachidonic acid cytosol + H+ cytosol  (cytosol)
   Genes: 5321 or 1178 or 29124

20. PSSA1 hs 16 0 16 0
   Choline cytosol + ps hs 16 0 16 0 ⇌ pchol hs 16 0 16 0 + L-Serine cytosol  (cytosol)
   Genes: 9791

21. Phospholipase A2 (C16:0,C16:0)
   pchol hs 16 0 16 0 + H2O cytosol → lysophosphatidylcholine (homo sapiens, C16:0) cytosol + H+ cytosol + Hexadecanoate (n-C16:0) cytosol  (cytosol)
   Genes: 5320 or 8398

22. Lysophospholipase (C16:0)
   H2O cytosol + lysophosphatidylcholine (homo sapiens, C16:0) cytosol → H+ cytosol + sn-Glycero-3-phosphocholine cytosol + Hexadecanoate (n-C16:0) cytosol  (cytosol)
   Genes: 5321 or 1178 or 29124

23. PSSA1 hs 16 0 18 0
   Choline cytosol + ps hs 16 0 18 0 ⇌ phosphatidylcholine (homo sapiens, C16:0, C18:0) cytosol + L-Serine cytosol  (cytosol)
   Genes: 9791

24. PLA2 2 16 0 18 0
   H2O cytosol + phosphatidylcholine (homo sapiens, C16:0, C18:0) cytosol → H+ cytosol + lysophosphatidylcholine (homo sapiens, C16:0) cytosol + octadecanoate (n-C18:0) cytosol  (cytosol)
   Genes: 5320 or 8398

25. PSSA1 hs 16 0 18 1
   ps hs 16 0 18 1 + Choline cytosol ⇌ phosphatidylcholine (homo sapiens, C16:0, C18:1) cytosol + L-Serine cytosol  (cytosol)
   Genes: 9791

26. Phospholipase A2 (C16:0,C18:1)
   H2O cytosol + phosphatidylcholine (homo sapiens, C16:0, C18:1) cytosol → H+ cytosol + octadecenoate (n-C18:1) cytosol + lysophosphatidylcholine (homo sapiens, C16:0) cytosol  (cytosol)
   Genes: 5320 or 8398

27. PSSA1 hs 16 0 18 2
   ps hs 16 0 18 2 + Choline cytosol ⇌ L-Serine cytosol + pchol hs 16 0 18 2  (cytosol)
   Genes: 9791

28. Phospholipase A2 (C16:0,C18:2)
   pchol hs 16 0 18 2 + H2O cytosol → linoleic acid (all cis C18:2) n-6 cytosol + lysophosphatidylcholine (homo sapiens, C16:0) cytosol + H+ cytosol  (cytosol)
   Genes: 5320 or 8398

29. PSSA1 hs 16 0 20 4
   Choline cytosol + ps hs 16 0 20 4 ⇌ pchol hs 16 0 20 4 + L-Serine cytosol  (cytosol)
   Genes: 9791

30. PLA2 2 16 0 20 4
   H2O cytosol + pchol hs 16 0 20 4 → H+ cytosol + lysophosphatidylcholine (homo sapiens, C16:0) cytosol + arachidonic acid cytosol  (cytosol)
   Genes: 5320 or 8398

31. PSSA1 hs 18 0 18 0
   ps hs 18 0 18 0 + Choline cytosol ⇌ pchol hs 18 0 18 0 + L-Serine cytosol  (cytosol)
   Genes: 9791

32. PLA2 2 18 0 18 0
   H2O cytosol + pchol hs 18 0 18 0 → lysophosphatidylcholine (homo sapiens, C18:0) cytosol + octadecanoate (n-C18:0) cytosol + H+ cytosol  (cytosol)
   Genes: 5320 or 8398

33. LPASE 18 0
   lysophosphatidylcholine (homo sapiens, C18:0) cytosol + H2O cytosol → sn-Glycero-3-phosphocholine cytosol + H+ cytosol + octadecanoate (n-C18:0) cytosol  (cytosol)
   Genes: 5321 or 1178 or 29124

34. PSSA1 hs 18 0 18 1
   ps hs 18 0 18 1 + Choline cytosol ⇌ pchol hs 18 0 18 1 + L-Serine cytosol  (cytosol)
   Genes: 9791

35. PLA2 2 18 0 18 1
   pchol hs 18 0 18 1 + H2O cytosol → octadecenoate (n-C18:1) cytosol + H+ cytosol + lysophosphatidylcholine (homo sapiens, C18:0) cytosol  (cytosol)
   Genes: 5320 or 8398

36. PSSA1 hs 18 0 18 2
   ps hs 18 0 18 2 + Choline cytosol ⇌ pchol hs 18 0 18 2 + L-Serine cytosol  (cytosol)
   Genes: 9791

37. PLA2 2 18 0 18 2
   H2O cytosol + pchol hs 18 0 18 2 → H+ cytosol + linoleic acid (all cis C18:2) n-6 cytosol + lysophosphatidylcholine (homo sapiens, C18:0) cytosol  (cytosol)
   Genes: 5320 or 8398

38. PSSA1 hs 18 0 20 4
   Choline cytosol + phosphatidylserine (homo sapiens, C18:0, C20:4) cytosol ⇌ phosphatidylcholine (homo sapiens, C18:0, C20:4) cytosol + L-Serine cytosol  (cytosol)
   Genes: 9791

39. PLA2 2 18 0 20 4
   phosphatidylcholine (homo sapiens, C18:0, C20:4) cytosol + H2O cytosol → lysophosphatidylcholine (homo sapiens, C18:0) cytosol + arachidonic acid cytosol + H+ cytosol  (cytosol)
   Genes: 5320 or 8398

40. PSSA1 hs 18 1 18 1
   Choline cytosol + ps hs 18 1 18 1 ⇌ pchol hs 18 1 18 1 + L-Serine cytosol  (cytosol)
   Genes: 9791

41. Phospholipase A2 (C18:1,C18:1)
   H2O cytosol + pchol hs 18 1 18 1 → octadecenoate (n-C18:1) cytosol + H+ cytosol + lpchol hs 18 1  (cytosol)
   Genes: 5320 or 8398

42. Lysophospholipase (C18:1)
   lpchol hs 18 1 + H2O cytosol → sn-Glycero-3-phosphocholine cytosol + octadecenoate (n-C18:1) cytosol + H+ cytosol  (cytosol)
   Genes: 5321 or 1178 or 29124

43. PSSA1 hs 18 1 18 2
   Choline cytosol + ps hs 18 1 18 2 ⇌ pchol hs 18 1 18 2 + L-Serine cytosol  (cytosol)
   Genes: 9791

44. Phospholipase A2 (C18:1,C18:2)
   pchol hs 18 1 18 2 + H2O cytosol → H+ cytosol + linoleic acid (all cis C18:2) n-6 cytosol + lpchol hs 18 1  (cytosol)
   Genes: 5320 or 8398

45. PSSA1 hs 18 1 20 4
   Choline cytosol + ps hs 18 1 20 4 ⇌ pchol hs 18 1 20 4 + L-Serine cytosol  (cytosol)
   Genes: 9791

46. PLA2 2 18 1 20 4
   H2O cytosol + pchol hs 18 1 20 4 → lpchol hs 18 1 + arachidonic acid cytosol + H+ cytosol  (cytosol)
   Genes: 5320 or 8398

47. PSSA1 hs 18 2 18 2
   ps hs 18 2 18 2 + Choline cytosol ⇌ pchol hs 18 2 18 2 + L-Serine cytosol  (cytosol)
   Genes: 9791

48. PLA2 2 18 2 18 2
   pchol hs 18 2 18 2 + H2O cytosol → linoleic acid (all cis C18:2) n-6 cytosol + H+ cytosol + lpchol hs 18 2  (cytosol)
   Genes: 5320 or 8398

49. Lysophospholipase (C18:w)
   H2O cytosol + lpchol hs 18 2 → sn-Glycero-3-phosphocholine cytosol + linoleic acid (all cis C18:2) n-6 cytosol + H+ cytosol  (cytosol)
   Genes: 5321 or 1178 or 29124

50. PSSA1 hs 18 2 20 4
   Choline cytosol + ps hs 18 2 20 4 ⇌ L-Serine cytosol + pchol hs 18 2 20 4  (cytosol)
   Genes: 9791

51. PLA2 2 18 2 20 4
   pchol hs 18 2 20 4 + H2O cytosol → arachidonic acid cytosol + lpchol hs 18 2 + H+ cytosol  (cytosol)
   Genes: 5320 or 8398

52. Choline phosphotransferase (C16:0, C16:0)
   dag hs 16 0 16 0 + CDPcholine cytosol → CMP cytosol + pchol hs 16 0 16 0 + H+ cytosol  (cytosol)
   Genes: 56994 or 10390

53. CEPTE 16 0 18 0
   diacylglycerol (homo sapiens, C16:0, C18:0) cytosol + CDPethanolamine cytosol → CMP cytosol + H+ cytosol + pe hs 16 0 18 0  (cytosol)
   Genes: 10390

54. CEPTC 16 0 18 0
   diacylglycerol (homo sapiens, C16:0, C18:0) cytosol + CDPcholine cytosol → CMP cytosol + H+ cytosol + phosphatidylcholine (homo sapiens, C16:0, C18:0) cytosol  (cytosol)
   Genes: 56994 or 10390

55. Ethanolamine phosphotransferase (C16:0,C18:1)
   diacylglycerol (homo sapiens, C16:0, C18:1) cytosol + CDPethanolamine cytosol → pe hs 16 0 18 1 + CMP cytosol + H+ cytosol  (cytosol)
   Genes: 10390

56. Choline phosphotransferase (C16:0, C18:1)
   diacylglycerol (homo sapiens, C16:0, C18:1) cytosol + CDPcholine cytosol → phosphatidylcholine (homo sapiens, C16:0, C18:1) cytosol + H+ cytosol + CMP cytosol  (cytosol)
   Genes: 56994 or 10390

57. Ethanolamine phosphotransferase (C16:0,C18:2)
   CDPethanolamine cytosol + dag hs 16 0 18 2 → CMP cytosol + pe hs 16 0 18 2 + H+ cytosol  (cytosol)
   Genes: 10390

58. Choline phosphotransferase (C16:0, C18:2)
   CDPcholine cytosol + dag hs 16 0 18 2 → CMP cytosol + H+ cytosol + pchol hs 16 0 18 2  (cytosol)
   Genes: 56994 or 10390

59. CEPTE 16 0 20 4
   CDPethanolamine cytosol + dag hs 16 0 20 4 → pe hs 16 0 20 4 + H+ cytosol + CMP cytosol  (cytosol)
   Genes: 10390

60. CEPTC 16 0 20 4
   CDPcholine cytosol + dag hs 16 0 20 4 → pchol hs 16 0 20 4 + CMP cytosol + H+ cytosol  (cytosol)
   Genes: 56994 or 10390

61. CEPTE 18 0 18 0
   dag hs 18 0 18 0 + CDPethanolamine cytosol → pe hs 18 0 18 0 + H+ cytosol + CMP cytosol  (cytosol)
   Genes: 10390

62. CEPTC 18 0 18 0
   dag hs 18 0 18 0 + CDPcholine cytosol → pchol hs 18 0 18 0 + CMP cytosol + H+ cytosol  (cytosol)
   Genes: 56994 or 10390

63. CEPTE 18 0 18 1
   CDPethanolamine cytosol + dag hs 18 0 18 1 → pe hs 18 0 18 1 + CMP cytosol + H+ cytosol  (cytosol)
   Genes: 10390

64. CEPTC 18 0 18 1
   dag hs 18 0 18 1 + CDPcholine cytosol → pchol hs 18 0 18 1 + H+ cytosol + CMP cytosol  (cytosol)
   Genes: 56994 or 10390

65. CEPTE 18 0 18 2
   dag hs 18 0 18 2 + CDPethanolamine cytosol → pe hs 18 0 18 2 + CMP cytosol + H+ cytosol  (cytosol)
   Genes: 10390

66. CEPTC 18 0 18 2
   CDPcholine cytosol + dag hs 18 0 18 2 → CMP cytosol + H+ cytosol + pchol hs 18 0 18 2  (cytosol)
   Genes: 56994 or 10390

67. CEPTE 18 0 20 4
   CDPethanolamine cytosol + diacylglycerol (homo sapiens, C18:0, C20:4) cytosol → phosphatidylethanolamine (homo sapiens, C18:0, C20:4) cytosol + H+ cytosol + CMP cytosol  (cytosol)
   Genes: 10390

68. CEPTC 18 0 20 4
   CDPcholine cytosol + diacylglycerol (homo sapiens, C18:0, C20:4) cytosol → phosphatidylcholine (homo sapiens, C18:0, C20:4) cytosol + CMP cytosol + H+ cytosol  (cytosol)
   Genes: 56994 or 10390

69. Ethanolamine phosphotransferase (C18:1,C18:1)
   dag hs 18 1 18 1 + CDPethanolamine cytosol → pe hs 18 1 18 1 + CMP cytosol + H+ cytosol  (cytosol)
   Genes: 10390

70. Choline phosphotransferase (C18:1, C18:1)
   CDPcholine cytosol + dag hs 18 1 18 1 → pchol hs 18 1 18 1 + H+ cytosol + CMP cytosol  (cytosol)
   Genes: 56994 or 10390

71. Ethanolamine phosphotransferase (C18:1,C18:2)
   dag hs 18 1 18 2 + CDPethanolamine cytosol → pe hs 18 1 18 2 + H+ cytosol + CMP cytosol  (cytosol)
   Genes: 10390

72. Choline phosphotransferase (C18:1, C18:2)
   dag hs 18 1 18 2 + CDPcholine cytosol → pchol hs 18 1 18 2 + H+ cytosol + CMP cytosol  (cytosol)
   Genes: 56994 or 10390

73. CEPTE 18 1 20 4
   dag hs 18 1 20 4 + CDPethanolamine cytosol → CMP cytosol + pe hs 18 1 20 4 + H+ cytosol  (cytosol)
   Genes: 10390

74. CEPTC 18 1 20 4
   dag hs 18 1 20 4 + CDPcholine cytosol → H+ cytosol + pchol hs 18 1 20 4 + CMP cytosol  (cytosol)
   Genes: 56994 or 10390

75. CEPTE 18 2 18 2
   dag hs 18 2 18 2 + CDPethanolamine cytosol → CMP cytosol + H+ cytosol + pe hs 18 2 18 2  (cytosol)
   Genes: 10390

76. CEPTC 18 2 18 2
   dag hs 18 2 18 2 + CDPcholine cytosol → pchol hs 18 2 18 2 + H+ cytosol + CMP cytosol  (cytosol)
   Genes: 56994 or 10390

77. CEPTE 18 2 20 4
   dag hs 18 2 20 4 + CDPethanolamine cytosol → H+ cytosol + CMP cytosol + pe hs 18 2 20 4  (cytosol)
   Genes: 10390

78. CEPTC 18 2 20 4
   dag hs 18 2 20 4 + CDPcholine cytosol → CMP cytosol + pchol hs 18 2 20 4 + H+ cytosol  (cytosol)
   Genes: 56994 or 10390

79. CEPTE 20 4 20 4
   dag hs 20 4 20 4 + CDPethanolamine cytosol → H+ cytosol + CMP cytosol + pe hs 20 4 20 4  (cytosol)
   Genes: 10390

80. CEPTC 20 4 20 4
   dag hs 20 4 20 4 + CDPcholine cytosol → H+ cytosol + pchol hs 20 4 20 4 + CMP cytosol  (cytosol)
   Genes: 56994 or 10390

Subsystem: Expanded Phospholipid metabolism